A lipid-related gene of Arabidopsis thaliana (LIPID MAPS Proteome Database).

EC Number: 2.3.1.51
Catalytic Activity: Acyl-CoA + 1-acyl-sn-glycerol 3-phosphate = CoA + 1,2-diacyl-sn-glycerol 3-phosphate.
Function: May convert lysophosphatidic acid (LPA) into phosphatidic acid by incorporating acyl moiety at the 2 position (By similarity). Has no activity when expressed in bacteria or yeast. {ECO:0000250}.
Pathway: Phospholipid metabolism; CDP-diacylglycerol biosynthesis; CDP-diacylglycerol from sn-glycerol 3-phosphate: step 2/3.
Similarity: Belongs to the 1-acyl-sn-glycerol-3-phosphate acyltransferase family. {ECO:0000305}.
Subcellular Location: Membrane {ECO:0000305}; Multi-pass membrane protein {ECO:0000305}.
Tissue Specificity: Widely expressed at low level. {ECO:0000269 PubMed:15772283}.
KEGG pathways: Glycerolipid metabolism; Glycerophospholipid metabolism
Reactome pathways: Acyl chain remodeling of CL; Synthesis of PA
GO function: 1-acylglycerol-3-phosphate O-acyltransferase activity (IEA)
GO process: CDP-diacylglycerol biosynthetic process (IEA)
GO component: integral component of membrane (IEA)
Domains: Phospholipid/glycerol acyltransferase

Name of this entry: LPAT4, lysophosphatidyl acyltransferase 4 (Arabidopsis thaliana).